# sapB

Organism: Bacillus subtilis 168
Source: DBTBS 4.1

Genes
Genes Synonyms Direction Genome position Function COG ID
sapB
- 726035..726733 COG1285S

Operon evidence: Genome analysis
Reference: Whalen MB & Piggot PJ (1997)

Promoters

No Data

Terminator

Terminator sequence Absolute position Position from stop codon Free energy [kcal/mol] Downstream of
TAAAAGCCAATGGGACTGGAATCCCATTGGCTTTTTCTATCTACAC
     >>>>>>>>>>      <<<<<<<<<<
726007..726032
3..28
-19.3
sapB
